MNXR201759: reaction in the MetaNetX namespace

Reaction: (22S)-hydroxy-3-oxo-chol-4-ene-24-oyl-CoA (MNXM1377764) = (22E)-3-oxochola-4,22-dien-24-oyl-CoA (MNXM722941) + H2O (WATER)
Mass and charge balanced.
Compounds:
- (22S)-hydroxy-3-oxo-chol-4-ene-24-oyl-CoA (MNXM1377764; chebi:192468), C45H66N7O19P3S, charge -4, SMILES C[C@@H]([C@H]1CC[C@H]2[C@@H]3CCC4=CC(=O)CC[C@]4(C)[C@H]3CC[C@]12C)[C@@H](O)CC(=O)SCCNC(=O)CCNC(=O)[C@H](O)C(C)(C)COP(=O)([O-])OP(=O)([O-])OC[C@H]1O[C@@H](N2C=NC3=C2N=CN=C3N)[C@H](O)[C@@H]1OP(=O)([O-])[O-]
- (22E)-3-oxochola-4,22-dien-24-oyl-CoA (MNXM722941; chebi:136759), C45H64N7O18P3S, charge -4, SMILES C[C@H](/C=C/C(=O)SCCNC(=O)CCNC(=O)[C@H](O)C(C)(C)COP(=O)([O-])OP(=O)([O-])OC[C@H]1O[C@@H](N2C=NC3=C2N=CN=C3N)[C@H](O)[C@@H]1OP(=O)([O-])[O-])[C@H]1CC[C@H]2[C@@H]3CCC4=CC(=O)CC[C@]4(C)[C@H]3CC[C@]12C
- H2O (WATER; mnx:WATER), H2O, charge 0, SMILES [H]O[H]

The same reaction in each source database:
- Rhea 72579: (22E)-3-oxochola-4,22-dien-24-oyl-CoA + H2O = (22S)-hydroxy-3-oxo-chol-4-ene-24-oyl-CoA
